MNXR135706: 2-acyl-glycerophospho-glycerol acyltransferase (n-C14:1)

Reaction: diphosphate + Phosphatidylglycerol ditetradec-7-enoyl + AMP = 2-Acyl-sn-glycero-3-phosphoglycerol tetradec-7-enoyl + ATP + tetradecenoic acid
Not balanced or not checked.
EC numbers: 2.3.1.40 (acyl-[acyl-carrier-protein]--phospholipid O-acyltransferase)

The same reaction in each source database:
- ModelSEED rxn07962 (2-acyl-glycerophospho-glycerol acyltransferase (n-C14:1); 2AGPGAT141): ATP + tetradecenoate + 2-Acyl-sn-glycero-3-phosphoglycerol tetradec-7-enoyl = PPi + AMP + H+ + Phosphatidylglycerol ditetradec-7-enoyl
